# LPR5/6
Type: complex
Organism: Homo sapiens
Identifier: SIGNOR-C219
Members: LRP5, LRP6

Targets:
1. LPR5/6 (complex) down-regulates the activity of GSK3B/Axin/APC (complex) by binding. PMID 19107203